Pathway figure: Theophylline: Old Drug in a New Light, Application in COVID-19 through Computational Studies
Paper: Theophylline: Old Drug in a New Light, Application in COVID-19 through Computational Studies. Luis M. Montaño, et al. Int J Mol Sci. 2022 Apr;23(8):4167. PMC9030606, F1
Automatic matches of the figure's words to Homo sapiens gene names (unchecked): NLRP3, MAVS, NOD2, IRF7, IRF3, ACE2, HDAC2, PARP1, TYK2, JAK1, TH, MPC1

Caption: SARS-CoV-2 enters the cell through ACE2 found in the membrane of type II pneumocytes. The immune response is initiated through the activation of PRRS (TLR, NLR, RIG-1) located in the membrane and cytosol interacting with the viral RNA. The stimulation of these receptors leads to the activation of transcription regulating factors such as IRF 3/7 and NF-kB, which leads to the production of interferons type I/III and other pro-inflammatory cytokines. Theophylline modulation of HDAC2 inhibits NF-kB and inflammatory genes. DNA damage produced by ROS production activates PARP1, which leads to NAD+ depletion, decreasing SIRT1 activity. Theophylline inhibits PARP1, decreases ROS production, and enhances SIRT1 expression and activity. mTOR inhibition by theophylline contributes to attenuating the inflammatory response. The production of these cytokines initiates the recruitment of neutrophils and recruitment and differentiation of monocytes into alveolar macrophages. The cytokine storm microenvironment produced as a result of the viral infection stimulates the activation and differentiation of cytotoxic CD8+ and helper CD4+ T cells necessary for viral clearance, initiating the production of cytokines, recruitment of monocytes and neutrophils, promoting the immune response. The proposed antiviral effects of theophylline are highlighted. In order to successfully limit the viral infection in later phases of the disease and to prevent future reinfections, the participation of the humoral response and production of antibodies is needed. Abbreviations: T—theophylline; PRRs—pattern recognition receptors; TLR—Toll-like receptors; RIG-1—gene-I proteins inducible by retinoic acid; NLR—NOD-like receptors; IRF 3/7—interferon regulatory factors; NF-κB—pro-inflammatory nuclear transcription factor; HDAC2—histone deacetylase 2; ROS—reactive oxygen species; PARP1—poly ADP ribose polymerase 1; SIRT1—sirtuin 1; mTOR—mechanistic target of rapamycin pathway; MMPs—matrix metalloproteinases.
